EC 2.6.1.11: acetylornithine transaminase (BRENDA)
Reaction: N2-Acetyl-L-ornithine + 2-oxoglutarate = N-acetyl-L-glutamate 5-semialdehyde + L-glutamate
Class: Transferases > Transferring nitrogenous groups > Transaminases
Synonyms: acetylornithine 5-aminotransferase, acetylornithine aminotransferase, acetylornithine delta-transaminase, acetylornithine transaminase, ACOAT, aminotransferase, acetylornithine, AOTA, ARG9 protein, argD, DapATase, EC 2.6.1.69, N-acetylornithine aminotransferase, N-acetylornithine-delta-transaminase, N2-acetyl-L-ornithine:2-oxoglutarate 5-aminotransferase, N2-acetylornithine 5-aminotransferase, N2-acetylornithine 5-transaminase, NAOAT, SOAT, succinyldiaminopimelate transferase, succinylornithine aminotransferase, TUMOR PRONE5, TUP5
BRENDA pathways: arginine metabolism; glutamate and glutamine metabolism; proline metabolism
KEGG pathways: Alanine, aspartate and glutamate metabolism; Arginine and proline metabolism; Biosynthesis of secondary metabolites; Butanoate metabolism; Microbial metabolism in diverse environments
MetaCyc pathways: 4-aminobutanoate degradation I; 4-aminobutanoate degradation II; 4-aminobutanoate degradation III; 4-aminobutanoate degradation V; GABA shunt I; GABA shunt II; L-Ndelta-acetylornithine biosynthesis; L-arginine biosynthesis II (acetyl cycle); L-arginine biosynthesis III (via N-acetyl-L-citrulline); L-arginine degradation I (arginase pathway); L-arginine degradation II (AST pathway); L-arginine degradation VI (arginase 2 pathway); L-arginine degradation XIII (reductive Stickland reaction); L-citrulline biosynthesis; L-ornithine biosynthesis I; L-ornithine biosynthesis II; L-proline biosynthesis III (from L-ornithine); nicotine degradation I (pyridine pathway)

Voellmy, R.; Leisinger, T. Dual role for N-2-acetylornithine 5-aminotransferase from Pseudomonas aeruginosa in arginine biosynthesis and arginine catabolism (1975), J. Bacteriol., 122, 799-809.
Organisms: Pseudomonas aeruginosa
Natural substrates and products: N-acetyl-L-glutamic gamma-semialdehyde + L-glutamate -> N2-acetyl-L-ornithine + 2-oxoglutarate (fourth step in biosynthesis of arginine, arginine-repressible biosynthetic enzyme); N2-acetyl-L-ornithine + 2-oxoglutarate -> N-acetyl-L-glutamate-gamma-semialdehyde + L-glutamate (arginine degradation, arginine-inducible catabolic enzyme)
Substrates and products: purified enzyme also has activity of EC 2.6.1.13; Nalpha-acetyl-L-ornithine + 2-oxoglutarate -> N-acetyl-L-glutamate 5-semialdehyde + L-glutamate
Subunits: dimer (2 * 55000, SDS-PAGE)
Molecular weight: 55000 Da (2 * 55000, SDS-PAGE); 105000 Da (thin-layer gel filtration, sucrose density gradient centrifugation)
pH optimum: 8.5 (N2-acetyl-L-ornithine)
pH range: 6.5-10 (pH 6.5: about 30% of activity maximum, pH 10.0: about 45% of activity maximum)
Storage: -20°C, partially purified enzyme is stable for at least 3 months
Purification: copurification of EC 2.6.1.11 and 2.6.1.13

Albrecht, A.M.; Vogel, H.J. Acetylornithine delta-transaminase. Partial purification and repression behavior (1964), J. Biol. Chem., 239, 1872-1876.
Organisms: Escherichia coli
Substrates and products: Nalpha-acetyl-L-ornithine + 2-oxoglutarate <=> N-acetyl-L-glutamate 5-semialdehyde + L-glutamate
Cofactors: pyridoxal 5'-phosphate (a pyridoxal phosphate protein); pyridoxal 5'-phosphate (inactive unless pyridoxal 5-phosphate is supplied); pyridoxal 5'-phosphate (Km: 0.0017 mM)
Metals and ions: Ni2+ (stimulates)
Inhibitors (-): Cu2+; not: EDTA; p-chloromercuribenzoate
KM: 0.34 mM for N2-Acetyl-L-ornithine; 2.5 mM for 2-oxoglutarate
pH optimum: 8.1
pH range: 7.1-9.1 (pH 7.1: about 70% of activity maximum, pH 9.1: about 15% of activity maximum)
Temperature optimum: 37 °C (assay at)
Purification: partial

Billheimer, J.T.; Carnevale, H.N.; Leisinger, T.; Eckardt, T.; Jones, E.E. Ornithine delta-transaminase activity in Escherichia coli: its identity with acetylornithine delta-transaminase (1976), J. Bacteriol., 127, 1315-1323.
Organisms: Escherichia coli
Protein: Escherichia coli W; ornithine delta transaminase activity (EC 2.6.1.13) in Escherichia coli is due to acetylornithine delta transaminase and not to a separate specific ornithine delta transaminase
Natural substrates and products: N-acetyl-L-glutamic gamma-semialdehyde + L-glutamate -> N2-acetyl-L-ornithine + 2-oxoglutarate (fourth step in biosynthesis of arginine, arginine-repressible biosynthetic enzyme)
Substrates and products: purified enzyme also has activity of EC 2.6.1.13; Nalpha-acetyl-L-ornithine + 2-oxoglutarate -> N-acetyl-L-glutamate 5-semialdehyde + L-glutamate
Inhibitors (-): L-ornithine
KM: 0.48 mM for N2-Acetyl-L-ornithine (wild type enzyme); 1.54 mM for N2-Acetyl-L-ornithine (arginine-inducible enzyme)
pH optimum: 8
pH range: 7-9 (about 35% of activity maximum at pH 7.0 and 9.0)
Temperature optimum: 37 °C (assay at)

Billheimer, J.T.; Jones, E.E. Inducible and repressible acetylornithine delta-transaminase in Escherichia coli: different proteins (1974), Arch. Biochem. Biophys., 161, 647-651.
Organisms: Escherichia coli
Protein: one arginine inducible form and one arginine-repressible form
Natural substrates and products: N-acetyl-L-glutamic gamma-semialdehyde + L-glutamate -> N2-acetyl-L-ornithine + 2-oxoglutarate (fourth step in biosynthesis of arginine, arginine-repressible biosynthetic enzyme)
Substrates and products: Nalpha-acetyl-L-ornithine + 2-oxoglutarate -> N-acetyl-L-glutamate 5-semialdehyde + L-glutamate
KM: 1.1 mM for N2-Acetyl-L-ornithine (cosubstrate 2-oxoglutarate, arginine inducible and arginine repressible enzyme); 1.3 mM for N2-Acetyl-L-ornithine (arginine-repressible enzyme); 3.1 mM for N2-Acetyl-L-ornithine (arginine-inducible enzyme)
Molecular weight: 61000 Da (gel filtration, arginine-inducible enzyme); 119000 Da (gel filtration, arginine-repressible enzyme)

Friedrich, B.; Friedrich, C.G.; Magasanik, B. Catabolic N2-acetylornithine 5-aminotransferase of Klebsiella aerogenes: control of synthesis by induction, catabolite repression, and activation by glutamine synthetase (1978), J. Bacteriol., 133, 686-691.
Organisms: Klebsiella aerogenes
Protein: one arginine-inducible form and one arginine-repressible form
Natural substrates and products: N2-acetyl-L-ornithine + 2-oxoglutarate -> N-acetyl-L-glutamate-gamma-semialdehyde + L-glutamate (arginine degradation, arginine-inducible catabolic enzyme)
Substrates and products: not: putrescine; purified enzyme also has activity of EC 2.6.1.13; 4-aminobutyrate; N2-acetyl-L-ornithine + 2-oxohexanedioic acid -> N-acetyl-L-glutamate 5-semialdehyde + 2-aminohexanedioic acid (i.e. 2-ketoadipate); Nalpha-acetyl-L-ornithine + 2-oxoglutarate -> N-acetyl-L-glutamate 5-semialdehyde + L-glutamate
Cofactors: pyridoxal 5'-phosphate (a pyridoxal phosphate protein)
KM: 0.7 mM for 2-oxoglutarate (cosubstrate acetylornithine); 1.1 mM for N2-Acetyl-L-ornithine
Specific activity: 34.6 µmol/min/mg
Subunits: dimer (2 * 27000, SDS-PAGE)
Molecular weight: 27000 Da (2 * 27000, SDS-PAGE); 59000 Da (arginine-inducible catabolic enzyme, gel filtration)
pH optimum: 8.1 (biosynthetic enzyme); 8.7 (catabolic enzyme)
pH range: 6.5-10 (active over the range, catabolic enzyme)
Purification: arginine-inducible form, partial purification of arginine-repressible form

Billheimer, J.T.; Shen, M.Y.; Carnevale, H.N.; Horton, H.R.; Jones, E.E. Isolation and characterization of acetylornithine delta-transaminase of wild-type Escherichia coli W. Comparison with arginine-inducible acetylornithine delta-transaminase (1979), Arch. Biochem. Biophys., 195, 401-413.
Organisms: Escherichia coli
Protein: Escherichia coli W; wild-type and arginine-inducible form
Substrates and products: Nalpha-acetyl-L-ornithine + 2-oxoglutarate <=> N-acetyl-L-glutamate 5-semialdehyde + L-glutamate
Subunits: x * 31000, wild-type and arginine-inducible form are composed of 31000 MW subunits, which are products of 2 different structural genes, high-speed sedimentation equilibrium in 6 M guanidine-HCl, SDS-PAGE
Molecular weight: 31000 Da (x * 31000, wild-type and arginine-inducible form are composed of 31000 MW subunits, which are products of 2 different structural genes, high-speed sedimentation equilibrium in 6 M guanidine-HCl, SDS-PAGE); 61000 Da (gel filtration, arginine-inducible enzyme); 119000 Da (sedimentation equilibrium studies); 119000 Da (gel filtration, arginine-repressible enzyme)

Vander Wauven, C.; Stalon, V. Occurrence of succinyl derivatives in the catabolism of arginine in Pseudomonas cepacia (1985), J. Bacteriol., 164, 882-886.
Organisms: Burkholderia cepacia, Burkholderia cepacia NCTC 10743
Protein: NCTC 10743 [Burkholderia cepacia]
Natural substrates and products: N2-acetyl-L-ornithine + 2-oxoglutarate -> N-acetyl-L-glutamate-gamma-semialdehyde + L-glutamate (arginine degradation, arginine-inducible catabolic enzyme) [Burkholderia cepacia, Burkholderia cepacia NCTC 10743]
Substrates and products: L-ornithine + 2-oxoglutarate -> ? [Burkholderia cepacia, Burkholderia cepacia NCTC 10743]; N2-acetyl-L-ornithine + 2-oxohexanedioic acid -> N-acetyl-L-glutamate 5-semialdehyde + 2-aminohexanedioic acid (i.e. 2-ketoadipate) [Burkholderia cepacia, Burkholderia cepacia NCTC 10743]; N2-succinyl-L-ornithine + 2-oxoglutarate -> N2-succinylglutamate semialdehyde + glutamate [Burkholderia cepacia, Burkholderia cepacia NCTC 10743]
KM: 1.25 mM for N2-succinyl-L ornithine [Burkholderia cepacia]; 6.3 mM for N2-Acetyl-L-ornithine [Burkholderia cepacia]; 100 mM for L-ornithine [Burkholderia cepacia]
pH optimum: 8.2 (N2-acetyl-L-ornithine) [Burkholderia cepacia]; 8.6 (N2-succinyl-L-ornithine) [Burkholderia cepacia]
Temperature optimum: 37 °C (assay at) [Burkholderia cepacia]

Rajaram, V.; Prasad, K.; Ratna Prasuna, P.; Ramachandra, N.; Bharath, S.R.; Savithri, H.S.; Murthy, M.R. Cloning, purification, crystallization and preliminary X-ray crystallographic analysis of the biosynthetic N-acetylornithine aminotransferases from Salmonella typhimurium and Escherichia coli (2006), Acta Crystallogr. Sect. F, 62, 980-983.
Organisms: Escherichia coli, Salmonella enterica subsp. enterica serovar Typhimurium
Substrates and products: N-acetyl-L-glutamic gamma-semialdehyde + L-glutamate -> N2-acetyl-L-ornithine + 2-oxoglutarate [Salmonella enterica subsp. enterica serovar Typhimurium, Escherichia coli]; N-succinyl-2-amino-6-oxopimelate + L-glutamate -> N2-succinyl-1,6-diaminopimelate + 2-oxoglutarate [Escherichia coli]
Cofactors: pyridoxal 5'-phosphate (dependent) [Salmonella enterica subsp. enterica serovar Typhimurium, Escherichia coli]
Inhibitors (-): 5-amino-1,3-cyclohexadienylcarboxylic acid (potent inhibitor) [Escherichia coli, Salmonella enterica subsp. enterica serovar Typhimurium]
Crystal structure: hanging drop vapour diffusion in the presence of 1 mM 5-amino-1,3-cyclohexadienylcarboxylic acid [Salmonella enterica subsp. enterica serovar Typhimurium, Escherichia coli]
Cloning: expressed in Escherichia coli [Salmonella enterica subsp. enterica serovar Typhimurium, Escherichia coli]
Purification: Ni-NTA affinity column chromatography [Salmonella enterica subsp. enterica serovar Typhimurium, Escherichia coli]
Names used: ACOAT [Salmonella enterica subsp. enterica serovar Typhimurium, Escherichia coli]; N-acetylornithine aminotransferase [Salmonella enterica subsp. enterica serovar Typhimurium, Escherichia coli]

Rajaram, V.; Ratna Prasuna, P.; Savithri, H.S.; Murthy, M.R. Structure of biosynthetic N-acetylornithine aminotransferase from Salmonella typhimurium: studies on substrate specificity and inhibitor binding (2008), Proteins, 70, 429-441.
Organisms: Salmonella enterica subsp. enterica serovar Typhimurium
Substrates and products: L-ornithine + 2-oxoglutarate -> L-glutamate-gamma-semialdehyde + L-glutamate; N2-acetyl-L-ornithine + 2-oxoglutarate -> N-acetyl-L-glutamate-gamma-semialdehyde + L-glutamate
Inhibitors (-): gabaculine; NaCl (200 mM, 25% residual activity)
IC50: 0.007 mM for gabaculine (25°C, pH 9.5)
KM: 0.037 mM for N2-Acetyl-L-ornithine (25°C, pH 9.5); 0.64 mM for L-ornithine (25°C, pH 9.5)
kcat: 0.82 s-1 for L-ornithine (25°C, pH 9.5); 1.55 s-1 for N2-Acetyl-L-ornithine (25°C, pH 9.5)
pH optimum: 9.5
pH range: 8 (about 50% of maximal activity)
Crystal structure: in unliganded form and in complex with gabaculine or L-gutamate, diffration to 1.9 A resolution. The structure of unliganded enzyme shows significant electron density for pyridoxal 5'-phosphate in subunits A which can be attributed to the ordering of the loop Lak-bm in subunit B
Cloning: expression in Escherichia coli

Remacle, C.; Cline, S.; Boutaffala, L.; Gabilly, S.; Larosa, V.; Barbieri, M.R.; Coosemans, N.; Hamel, P.P. The ARG9 gene encodes the plastid-resident N-acetyl ornithine aminotransferase in the green alga Chlamydomonas reinhardtii (2009), Eukaryot. Cell, 8, 1460-1463.
Organisms: Chlamydomonas reinhardtii
Protein: CHLRE_06g278163v5 (A8J933)
Function: malfunction (in the green alga Chlamydomonas reinhardtii, the arg9-1 and arg9-2 mutations result in arginine auxotrophy because of a deficiency in N-acetyl ornithine aminotransferase activity); physiological function (arginine synthesis)
Localisation: plastid
Molecular weight: 48000 Da (by SDS-PAGE, based on the predicted size of the mature protein)
Names used: ARG9 protein; N-acetylornithine aminotransferase; NAOAT

Xu, M.; Zhang, X.; Rao, Z.; Yang, J.; Dou, W.; Jin, J.; Xu, Z. Cloning, expression and characterization of N-acetylornithine aminotransferase from Corynebacterium crenatum and its effects on L-arginine fermentation (2011), Chin. J. Biotechnol., 27, 1013-1023.
Organisms: Corynebacterium crenatum
Molecular weight: 41000 Da (calculateed from cDNA)
Cloning: expressed in Escherichia coli and Corynebacterium crenatum
Purification: using Ni-NTA chromatography
Names used: ACOAT; argD; N-acetylornithine aminotransferase

Fremont, N.; Riefler, M.; Stolz, A.; Schmuelling, T. The Arabidopsis TUMOR PRONE5 (TUP5) gene encodes an acetylornithine aminotransferase required for arginine biosynthesis and root meristem maintenance in blue light (2013), Plant Physiol., 161, 1127-1140.
Organisms: Arabidopsis thaliana
Function: malfunction (a yeast ACOAT mutant is complemented by TUP5); malfunction (two null alleles of TUP5 cause a reduced viability of gametes and embryo lethality, possibly caused by insufficient Arg supply from maternal tissue)
Expression: up-regulated (light-induced expression)
Localisation: chloroplast
Variants: G424R (tup5-1 mutant is Arg deficient and shows a general deregulation of amino acid metabolism. Root growth is restored by supplementation with arginine and its metabolic precursors. Mutants show an unusual blue light-dependent root growth inhibition)
Molecular weight: 48800 Da (deduced from cDNA)
Names used: acetylornithine aminotransferase; ACOAT; TUMOR PRONE5; TUP5

Ramos, L.S.; Lehman, B.L.; Peter, K.A.; McNellis, T.W.; Appl. Environ. Microbiol. 80, 6739-6749 (2014) Mutation of the Erwinia amylovora argD gene causes arginine auxotrophy, nonpathogenicity in apples, and reduced virulence in pears
Organisms: Erwinia amylovora, Erwinia amylovora HKN06P1
Function: physiological function (the argD gene encodes a predicted N-acetylornithine aminotransferase enzyme. A mutant having the Tn5 transposon inserted after nucleotide 999 in the argD gene-coding region, is an arginine auxotroph that does not cause fire blight in apple and has reduced virulence in immature pear fruits. Even when mixed with virulent cells and inoculated onto immature apple fruit, the Tn5 mutant still fails to grow. The ArgD protein cannot be considered an Erwinia amylovora virulence factor because the argD(1000)::Tn5 mutant is auxotrophic and has a primary metabolism defect) [Erwinia amylovora]
Application: biotechnology (the pCR2.1-argD complementation plasmid is stably maintained in the argD(1000)::Tn5 transposon mutant growing in host tissues without any antibiotic selection. The pCR2.1-argD complementation plasmid can be useful for the expression of genes, markers, and reporters in Erwinia amylovora growing in planta, without concern about losing the plasmid over time) [Erwinia amylovora]
Names used: argD [Erwinia amylovora]

Lal, P.B.; Schneider, B.L.; Vu, K.; Reitzer, L. The redundant aminotransferases in lysine and arginine synthesis and the extent of aminotransferase redundancy in Escherichia coli (2014), Mol. Microbiol., 94, 843-856.
Organisms: Escherichia coli
Function: physiological function (in Escherichia coli, the enzymes with N-acetylornithine aminotransferase (ACOAT) activity in arginine synthesis are ArgD, AstC, GabT and PuuE. The major anaerobic ACOAT is ArgD. Loss of ArgD derepresses arginine biosynthetic enzymes, and could result in higher levels of pathway intermediates that allows an alternate enzyme to catalyze the ACOAT reaction. An ArgD/AstC double mutant has a slower doubling time than an ArgD mutant in glucose-containing minimal medium without arginine. The ArgD mutant is not polyamine deficient during anaerobic growth, and the growth defects of the argD mutant are more severe anaerobically)

Zhang, S.; Qian, X.; Chang, S.; Dismukes, G.C.; Bryant, D.A. Natural and synthetic variants of the tricarboxylic acid cycle in cyanobacteria introduction of the GABA shunt into Synechococcus sp. PCC 7002 (2016), Front. Microbiol., 7, 1972 .
Organisms: Synechococcus sp. PCC 6803, Synechococcus sp. PCC 7002
Protein: argD (P73133) [Synechococcus sp. PCC 6803]; B1XNF8 [Synechococcus sp. PCC 7002]
Natural substrates and products: 4-aminobutyrate + 2-oxoglutarate -> succinic semialdehyde + L-glutamate (reaction of EC 2.6.1.19) [Synechococcus sp. PCC 7002, Synechococcus sp. PCC 6803]; N2-acetyl-L-ornithine + 2-oxoglutarate -> N-acetyl-L-glutamate 5-semialdehyde + L-glutamate [Synechococcus sp. PCC 7002, Synechococcus sp. PCC 6803]
Substrates and products: N-acetylornithine aminotransferase is a bifunctional enzyme that has both N-acetylornithine aminotransferase and GABA aminotransferase (EC 2.6.1.19) activities [Synechococcus sp. PCC 7002, Synechococcus sp. PCC 6803]
Cofactors: pyridoxal 5'-phosphate [Synechococcus sp. PCC 7002, Synechococcus sp. PCC 6803]
Function: metabolism (in cyanobacteria 2-oxoglutarate dehydrogenase (2-OGDH) is missing. A bypass route via succinic semialdehyde (SSA), which utilizes 2-oxoglutarate decarboxylase (OgdA) and succinic semialdehyde dehydrogenase (SsaD) to convert 2-oxoglutarate (2-OG) into succinate, is identified, thus completing the TCA cycle in most cyanobacteria. In addition to the glyoxylate shunt that occurs in a few of cyanobacteria, the existence of a third variant of the TCA cycle connects these metabolites. The gamma-aminobutyric acid (GABA) shunt, is considered to be ambiguous because the GABA aminotransferase is missing in many cyanobacteria. N-acetylornithine aminotransferase (ArgD) can function as a GABA aminotransferase and, together with glutamate decarboxylase (GadA), it can complete a functional GABA shunt. Metabolite profiling of seven Synechococcus sp. PCC 7002 mutant strains related to these two routes to succinate proves the functional connectivity) [Synechococcus sp. PCC 7002, Synechococcus sp. PCC 6803]; physiological function (N-acetylornithine aminotransferase is a bifunctional enzyme that has both N-acetylornithine aminotransferase and GABA aminotransferase (EC 2.6.1.19) activities. N-acetylornithine aminotransferase (ArgD) can function as a GABA aminotransferase and, together with glutamate decarboxylase (GadA), it can complete a functional GABA shunt, metabolic profiling of glutamate decarboxylase expression strains) [Synechococcus sp. PCC 6803]; physiological function (N-acetylornithine aminotransferase is a bifunctional enzyme that has both N-acetylornithine aminotransferase and GABA aminotransferase (EC 2.6.1.19) activities. N-acetylornithine aminotransferase (ArgD) can function as a GABA aminotransferase and, together with glutamate decarboxylase (GadA, from Synechococcus sp. strain 6803) which is recombinantly expressed in strain Synechococcus sp. 7002, it can complete a functional GABA shunt, metabolic profiling of glutamate decarboxylase expression strains) [Synechococcus sp. PCC 7002]
pH optimum: 9 (assay at) [Synechococcus sp. PCC 7002, Synechococcus sp. PCC 6803]
Temperature optimum: 22 °C (assay at room temperature) [Synechococcus sp. PCC 7002, Synechococcus sp. PCC 6803]
Cloning: gene argD, functional recombinant expression of N-terminally His10-tagged enzyme in Escherichia coli strain DH5alpha [Synechococcus sp. PCC 7002, Synechococcus sp. PCC 6803]
Purification: recombinant N-terminally His10-tagged enzyme from Escherichia coli strain DH5alpha by nickel affinity chromatography and ultrafiltration [Synechococcus sp. PCC 7002, Synechococcus sp. PCC 6803]
Names used: argD [Synechococcus sp. PCC 7002, Synechococcus sp. PCC 6803]; argD6803 [Synechococcus sp. PCC 6803]; argD7002 [Synechococcus sp. PCC 7002]; see also EC 2.6.1.19 [Synechococcus sp. PCC 7002, Synechococcus sp. PCC 6803]; N-acetylornithine aminotransferase [Synechococcus sp. PCC 7002, Synechococcus sp. PCC 6803]; slr1022 [Synechococcus sp. PCC 7002, Synechococcus sp. PCC 6803]

Joshi, V.; Joshi, M.; Silwal, D.; Noonan, K.; Rodriguez, S.; Penalosa, A. Systematized biosynthesis and catabolism regulate citrulline accumulation in watermelon (2019), Phytochemistry, 162, 129-140 .
Organisms: Citrullus lanatus
Protein: cv. Charleston Gray
Natural substrates and products: N2-acetyl-L-ornithine + 2-oxoglutarate -> N-acetyl-L-glutamate 5-semialdehyde + L-glutamate
Cofactors: pyridoxal 5'-phosphate
Function: metabolism (N-acetylornithine aminotransferase (N-AOA) catalyzes a step in ornithine and citrulline biosynthesis. Genetic variation in the partitioning of citrulline and related amino acids in the flesh and rind tissues is confirmed in a sub-set of watermelon cultivars. No correlation is established between morphological fruit traits (size and rind properties) and citrulline content. Expression of N-AOA involved in the production of N-acetylornithine and N-acetylornithine deacetylase (AOD-3) involved in ornithine synthesis coincide with increasing accumulation of citrulline in flesh and rind tissues during fruit development. Downregulation N-acetylornithine-glutamate acetyltransferase (N-AOGA) suggests the subordinate role of the non-cyclic pathway in citrulline synthesis. Eccentricity between citrulline accumulation and expression of carbamoyl phosphate synthases (CPS-1, CPS-2) during fruit development suggests that the localized synthesis of carbamoyl phosphates may not be required for citrulline synthesis. Regulation of the citrulline metabolism, overview)
Source tissue: fruit (amino acid profiling of various tissues of Citrullus lanatus cv. Charleston Gray during plant development confirms progressive accumulation of citrulline only in the fruit flesh and rind tissues. Citrulline content is positively correlated with precursor (ornithine) and by-product (arginine) amino acids during fruit ripening)
Names used: N-acetylornithine aminotransferase; N-AOA